EC 3.5.1.14: N-acyl-aliphatic-L-amino acid amidohydrolase (BRENDA) (part 5 of 5)
Reaction: an N-acetyl-L-cysteine-S-conjugate + H2O = an L-cysteine-S-conjugate + acetate

Kuhns, E.H.; Seidl-Adams, I.; Tumlinson, J.H. A lepidopteran aminoacylase (L-ACY-1) in Heliothis virescens (Lepidoptera: Noctuidae) gut lumen hydrolyzes fatty acid-amino acid conjugates, elicitors of plant defense (2012), Insect Biochem. Mol. Biol., 42, 32-40.
Organisms: Heliothis virescens
Protein: ACY1 (G8EJ32)
Substrates and products: N-linolenoyl-L-glutamine + H2O -> linolenic acid + L-glutamine
Metals and ions: Zn2+ (restores activity after treatment with EDTA or phenanthroline)
Inhibitors (-): EDTA; Phenanthroline
Specific activity: 0.00000028 µmol/min/mg (substrate N-linolenoyl-L-glutamine, protein partially purified from frass, pH 8.0, 20°C)
Source tissue: gut (gut lumen: fatty acid-amino acid conjugates hydrolase from frass collected from fifth instar larvae)
Subunits: x * 64000, recombinant protein about 50000, SDS-PAGE
Molecular weight: 64000 Da (x * 64000, recombinant protein about 50000, SDS-PAGE); 197000 Da (gel filtration)
Purification: from frass: ion exchange chromatography (Q-Sepharose), gel filtration, ion exchange chromatography (Mono-Q, gel filtration), recombinant protein from inclusion bodies: immobilized metal ion affinity chromatography (Co2+)
Names used: aminoacylase; lepidopteran aminoacylase 1

Parker, B.M.; Taylor, I.N.; Woodley, J.M.; Ward, J.M.; Dalby, P.A. Directed evolution of a thermostable l-aminoacylase biocatalyst (2011), J. Biotechnol., 155, 396-405.
Organisms: Thermococcus litoralis
Substrates and products: N-acetyl-L-phenylalanine + H2O -> acetate + L-phenylalanine; N-acetylpipecolic acid + H2O -> acetate + L-piperidine-2-carboxylate; N-benzoyl-L-isoleucine + H2O -> benzoate + L-isoleucine; N-benzoyl-L-phenylalanine + H2O -> benzoate + L-phenylalanine; N-benzoyl-L-tert-leucine + H2O -> benzoate + L-tert-isoleucine; N-benzoyl-L-valine + H2O -> benzoate + L-valine
KM: 4 mM for N-benzoyl-L-phenylalanine (S100T/M106K mutant protein, pH 8.0, 55°C); 5 mM for N-benzoyl-L-valine (F251K mutant protein, pH 8.0, 55°C); 6.7 mM for N-benzoyl-L-valine (wild type protein, pH 8.0, 55°C); 8.5 mM for N-benzoyl-L-phenylalanine (wild type protein, pH 8.0, 55°C); 9.7 mM for N-benzoyl-L-phenylalanine (F251K mutant protein, pH 8.0, 55°C); 10.7 mM for N-benzoyl-L-valine (S100T/M106K mutant protein, pH 8.0, 55°C)
kcat: 98.1 s-1 for N-benzoyl-L-valine (F251K mutant protein, pH 8.0, 55°C); 1760 s-1 for N-benzoyl-L-valine (wild type protein, pH 8.0, 55°C); 3620 s-1 for N-benzoyl-L-phenylalanine (S100T/M106K mutant protein, pH 8.0, 55°C); 5900 s-1 for N-benzoyl-L-phenylalanine (F251K mutant protein, pH 8.0, 55°C); 9380 s-1 for N-benzoyl-L-valine (S100T/M106K mutant protein, pH 8.0, 55°C); 21300 s-1 for N-benzoyl-L-phenylalanine (wild type protein, pH 8.0, 55°C)
kcat/KM: 19.6 mM-1 s-1 for N-benzoyl-L-valine (F251K mutant protein, pH 8.0, 55°C); 263 mM-1 s-1 for N-benzoyl-L-valine (wild type protein, pH 8.0, 55°C); 608 mM-1 s-1 for N-benzoyl-L-phenylalanine (F251K mutant protein, pH 8.0, 55°C); 874 mM-1 s-1 for N-benzoyl-L-valine (S100T/M106K mutant protein, pH 8.0, 55°C); 904 mM-1 s-1 for N-benzoyl-L-phenylalanine (S100T/M106K mutant protein, pH 8.0, 55°C); 2500 mM-1 s-1 for N-benzoyl-L-phenylalanine (wild type protein, pH 8.0, 55°C)
Specific activity: 0.0006 µmol/min/mg (S100T/M106K mutant protein, substrate N-acetylpipecolic acid, pH 8.0, 55°C); 0.003 µmol/min/mg (F251K mutant protein, substrate N-acetylpipecolic acid, pH 8.0, 55°C); 0.003 µmol/min/mg (S100T/M106K mutant protein, substrate N-benzoyl-L-tert-leucine, pH 8.0, 55°C); 0.005 µmol/min/mg (F251K mutant protein, substrate N-benzoyl-L-isoleucine, pH 8.0, 55°C); 0.008 µmol/min/mg (F251K mutant protein, substrate N-benzoyl-L-tert-leucine, pH 8.0, 55°C); 0.024 µmol/min/mg (wild type protein, substrate N-acetylpipecolic acid, pH 8.0, 55°C); 0.026 µmol/min/mg (S100T/M106K mutant protein, substrate N-benzoyl-L-isoleucine, pH 8.0, 55°C); 0.075 µmol/min/mg (wild type protein, substrate N-benzoyl-L-tert-leucine, pH 8.0, 55°C); 0.112 µmol/min/mg (F251K mutant protein, substrate N-benzoyl-L-valine, pH 8.0, 55°C); 0.19 µmol/min/mg (wild type protein, substrate N-benzoyl-L-isoleucine, pH 8.0, 55°C); 1.256 µmol/min/mg (F251K mutant protein, substrate N-acetyl-L-phenylalanine, pH 8.0, 55°C); 1.405 µmol/min/mg (S100T/M106K mutant protein, substrate N-acetyl-L-phenylalanine, pH 8.0, 55°C); 1.55 µmol/min/mg (S100T/M106K mutant protein, substrate N-benzoyl-L-phenylalanine, pH 8.0, 55°C); 1.679 µmol/min/mg (wild type protein, substrate N-benzoyl-L-valine, pH 8.0, 55°C); 2.15 µmol/min/mg (F251K mutant protein, substrate N-benzoyl-L-phenylalanine, pH 8.0, 55°C); 3.32 µmol/min/mg (S100T/M106K mutant protein, substrate N-benzoyl-L-valine, pH 8.0, 55°C); 5.555 µmol/min/mg (wild type protein, substrate N-acetyl-L-phenylalanine, pH 8.0, 55°C); 6.8 µmol/min/mg (wild type protein, substrate N-benzoyl-L-phenylalanine, pH 8.0, 55°C)
Variants: D212Y (lower temperature stability than wild type protein); E336A (total knockout); E336I (total knockout); E336S (partial activity); F251K (impaired activity towards N-benzoyl-L-valine but not towards N-benzoyl-L-phenylalanine); F251R (impaired activity towards N-benzoyl-L-valine but not towards N-benzoyl-L-phenylalanine); F251Y (32% increase in activity towards N-benzoyl-L-valine, activity towards N-benzoyl-L-phenylalanine unaffected, tetrameric form retained after 1 h at 55°C like wild type protein); G246E/I274K (decreased activity on N-benzoyl-L-phenylalanine at higher temperature); H169N (lower activity than mutant protein H169R); H169Q (lower activity than mutant protein H169R); H169R (low activity); K226R/P234H/F251Y/I254N (37% increase in activity towards N-benzoyl-L-phenylalanine, lower temperature stability than wild type protein); L187F (may be involved in altering the relative flexibility or conformation); P237S (tetrameric form retained after 1 h at 55°C like wild type protein); S100T/M106K (51% increase in activity towards N-benzoyl-L-valine, activity towards N-benzoyl-L-phenylalanine unaffected); S100T/M106K/F251Y (no further improvement in activity (non-additive interaction between the mutated sites)); S217T/S244I/T250I (tetrameric form retained after 1 h at 55°C like wild type protein, decreased activity on N-benzoyl-L-phenylalanine at higher temperature); T299H (about 50% activity); T299K (about 50% activity); T306V (may be involved in altering the relative flexibility or conformation); V242D (32% increase in activity towards N-benzoyl-L-phenylalanine, lower temperature stability than wild type protein)
Subunits: homotetramer (SDS-PAGE before and after boiling with beta-mercaptoethanol)
Cloning: expressed in Escherichia coli
Purification: anion exchange chromatography, hydrophobic interaction chromatography
Names used: L-aminoacylase

Ngamsom, B.; Hickey, A.; Greenway, G.; Littlechild, J.; Watts, P.; Wiles, C. Development of a high throughput screening tool for biotransformations utilising a thermophilic L-aminoacylase enzyme (2010), J. Mol. Catal. B, 63, 81-86.
Organisms: Thermococcus litoralis
Substrates and products: the order of preferred substrates is Phe > Thr > Leu > Arg for N-benzoyl substrates and Phe >> Ser > Leu > Met > Tyr > Trp for N-acetyl substrates; N-acetyl-L-leucine + H2O -> acetate + L-leucine (immobilised enzyme); N-acetyl-L-methionine + H2O -> acetate + L-methionine (immobilised enzyme); N-acetyl-L-phenylalanine + H2O -> acetate + L-phenylalanine (immobilised enzyme, no activity observed with N-acetyl-L-lysine); N-acetyl-L-serine + H2O -> acetate + L-serine (immobilised enzyme); N-acetyl-L-tryptophan + H2O -> acetate + L-tryptophan (immobilised enzyme); N-acetyl-L-tyrosine + H2O -> acetate + L-tyrosine (immobilised enzyme); N-benzoyl-L-arginine + H2O -> benzoate + L-arginine (immobilised enzyme); N-benzoyl-L-leucine + H2O -> benzoate + L-leucine (immobilised enzyme); N-benzoyl-L-phenylalanine + H2O -> benzoate + L-phenylalanine (immobilised enzyme); N-benzoyl-L-threonine + H2O -> benzoate + L-threonine (immobilised enzyme); N-CBZ-L-phenylalanine + H2O -> ? + L-phenylalanine (immobilised enzyme); N-chloroacetyl-L-phenylalanine + H2O -> chloroacetate + L-phenylalanine (immobilised enzyme); N-t-BOC-L-phenylalanine + H2O -> ? + L-phenylalanine (immobilised enzyme)
Organic solvents: DMSO (20% decrease in activity of immobilised enzyme at 5% (v/v) DMSO)
Names used: L-aminoacylase

Ishikawa, K.; Ishida, H.; Matsui, I.; Kawarabayasi, Y.; Kikuchi, H. Novel bifunctional hyperthermostable carboxypeptidase/aminoacylase from Pyrococcus horikoshii OT3 (2001), Appl. Environ. Microbiol., 67, 673-679.
Organisms: Pyrococcus horikoshii, Pyrococcus horikoshii OT-3
Protein: PH1043 (O58754) [Pyrococcus horikoshii, Pyrococcus horikoshii OT-3]
Substrates and products: N-acetyl-D-amino acids are not hydrolyzed [Pyrococcus horikoshii, Pyrococcus horikoshii OT-3]; N-acetyl-L-alanine + H2O -> acetate + L-alanine [Pyrococcus horikoshii]; N-acetyl-L-methionine + H2O -> acetate + L-methionine [Pyrococcus horikoshii, Pyrococcus horikoshii OT-3]; N-acetyl-L-phenylalanine + H2O -> acetate + L-phenylalanine [Pyrococcus horikoshii, Pyrococcus horikoshii OT-3]; N-acetyl-L-tryptophan + H2O -> acetate + L-tryptophan (weak activity) [Pyrococcus horikoshii, Pyrococcus horikoshii OT-3]; N-acetyl-L-tyrosine + H2O -> acetate + L-tyrosine [Pyrococcus horikoshii]; N-acetylglycine + H2O -> acetate + glycine (weak activity) [Pyrococcus horikoshii, Pyrococcus horikoshii OT-3]
Metals and ions: Ca2+ (the enzyme contains 1.22 mol of Zn2+ and 0.17 mol of Ca2+ per mol of monomer enzyme protein) [Pyrococcus horikoshii]; Co2+ (when the enzyme is dialyzed against 50 mM EDTA (pH 7.5) for 10 h at 4°C and then against 50 mM sodium phosphate buffer (pH 7.5), the aminoacylase activity is decreased to less than 1.0%. The activity is restored by incubation in 50 mM sodium phosphate buffer (pH 7.5) containing ZnCl2, MnCl2, or CoCl2 at 4°C for 1 h. The restorative effect is dependent on the concentration of the metal ions. 88%, 23%, and 20% of activities are restored by adding 1.0 mM ZnCl2, 1.0 mM MnCl2, and 0.1 mM CoCl2, respectively) [Pyrococcus horikoshii]; Mn2+ (when the enzyme is dialyzed against 50 mM EDTA (pH 7.5) for 10 h at 4°C and then against 50 mM sodium phosphate buffer (pH 7.5), the aminoacylase activity is decreased to less than 1.0%. The activity is restored by incubation in 50 mM sodium phosphate buffer (pH 7.5) containing ZnCl2, MnCl2, or CoCl2 at 4°C for 1 h. The restorative effect is dependent on the concentration of the metal ions. 88%, 23%, and 20% of activities are restored by adding 1.0 mM ZnCl2, 1.0 mM MnCl2, and 0.1 mM CoCl2, respectively) [Pyrococcus horikoshii]; Zn2+ (the enzyme contains 1.22 mol of Zn2+ and 0.17 mol of Ca2+ per mol of monomer enzyme protein. When the enzyme is dialyzed against 50 mM EDTA (pH 7.5) for 10 h at 4°C and then against 50 mM sodium phosphate buffer (pH 7.5), the aminoacylase activity is decreased to less than 1.0%. The activity is restored by incubation in 50 mM sodium phosphate buffer (pH 7.5) containing ZnCl2, MnCl2, or CoCl2 at 4°C for 1 h. The restorative effect is dependent on the concentration of the metal ions. 88%, 23%, and 20% of activities are restored by adding 1.0 mM ZnCl2, 1.0 mM MnCl2, and 0.1 mM CoCl2, respectively) [Pyrococcus horikoshii]
Inhibitors (-): benzyloxycarbonyl-Gly-Gly-Phe [Pyrococcus horikoshii]; L-benzylsuccinate [Pyrococcus horikoshii]
Ki: 0.001 mM for L-benzylsuccinate (pH 7.5, 85°C) [Pyrococcus horikoshii]; 2.93 mM for benzyloxycarbonyl-Gly-Gly-Phe (pH 7.5, 85°C) [Pyrococcus horikoshii]
KM: 4.18 mM for N-acetyl-L-methionine (pH 7.5, 85°C, wild-type enzyme) [Pyrococcus horikoshii]; 5.2 mM for N-acetyl-L-phenylalanine (pH 7.5, 85°C, wild-type enzyme) [Pyrococcus horikoshii]; 6.2 mM for N-acetyl-L-phenylalanine (pH 7.5, 85°C, mutant enzyme C102S) [Pyrococcus horikoshii]; 6.64 mM for N-acetyl-L-phenylalanine (pH 7.5, 85°C, mutant enzyme E367Q) [Pyrococcus horikoshii]
kcat: 0.0208 s-1 for N-acetyl-L-phenylalanine (pH 7.5, 85°C, mutant enzyme C102S) [Pyrococcus horikoshii]; 34 s-1 for N-acetyl-L-phenylalanine (pH 7.5, 85°C, wild-type enzyme) [Pyrococcus horikoshii]; 37.3 s-1 for N-acetyl-L-phenylalanine (pH 7.5, 85°C, mutant enzyme E367Q) [Pyrococcus horikoshii]; 45.6 s-1 for N-acetyl-L-methionine (pH 7.5, 85°C, wild-type enzyme) [Pyrococcus horikoshii]
Variants: C102A (no hydrolytic activity) [Pyrococcus horikoshii]; C102S (Km-values are similar to those of wild-type enzyme) [Pyrococcus horikoshii]; E367Q (the kcat-value increases slightly, whereas the Km value does not change for N-acetyl-L-phenylalanine as substrates. Substrate inhibition of aminoacylase activity is also observed. The temperature-dependent activity and pH profile of the activity of E367Q are similar to those of wild-type enzyme) [Pyrococcus horikoshii]
Subunits: x * 43000, SDS-PAGE [Pyrococcus horikoshii]
Molecular weight: 43000 Da (x * 43000, SDS-PAGE) [Pyrococcus horikoshii]
Application: synthesis (because of its thermostability, the enzyme is expected to be useful for the production of L-amino acid derivatives from racemates at temperatures over 90°C) [Pyrococcus horikoshii]

Toogood, H.S.; Hollingsworth, E.J.; Brown, R.C.; Taylor, I.N.; Taylor, S.J.; McCague, R.; Littlechild, J.A. A thermostable L-aminoacylase from Thermococcus litoralis: cloning, overexpression, characterization, and applications in biotransformations (2002), Extremophiles, 6, 111-122.
Organisms: Thermococcus litoralis
Substrates and products: the enzyme is most specific for substrates containing N-benzoyl- or N-chloroacetyl-amino acids, preferring substrates containing hydrophobic, uncharged, or weakly charged amino acids such as phenylalanine, methionine, and cysteine. It contains esterase activity with 4-nitrophenyl-palmitate and 4-nitrophenyllaurate, but not Phe-ethyl ester at 85°C; the enzyme is most specific for substrates containing N-benzoyl- or N-chloroacetyl-amino acids, preferring substrates containing hydrophobic, uncharged, or weakly charged amino acids such as phenylalanine, methionine, and cysteine. No activity with N-benzoyl-D-phenylalanine, N-benzyloxycarbonyl-D-phenylalanine, tert-butyloxycarbonyl-D-phenylalanine, N-acetyl-D-tryptophan; N-acetyl-L-cysteine + H2O -> acetate + L-cysteine; N-acetyl-L-methionine + H2O -> acetate + L-methionine; N-acetyl-L-methionine + H2O -> acetate + L-methionine (40.5% of the activity with N-acetyl-L-phenylalanine); N-acetyl-L-Phe methyl ester + H2O -> acetate + L-Phe methyl ester (the enzyme also shows esterase activity with N-acetyl-L-Phe methyl ester); N-acetyl-L-phenylalanine + H2O -> acetate + L-phenylalanine (no activity with N-acetyl-D-phenylalanine); N-acetyl-L-phenylalanine methyl ester + H2O -> acetate + L-phenylalanine methyl ester; N-acetyl-L-tryptophan + H2O -> acetate + L-tryptophan; N-benzoyl-L-phenylalanine + H2O -> benzoate + L-phenylalanine; N-benzoyl-L-phenylalanine + H2O -> benzoate + L-phenylalanine (735.7% of the activity with N-acetyl-L-phenylalanine); N-benzyloxycarbonyl-L-Phe-Gly + H2O -> benzyl hydrogencarbonate + L-Phe-Gly; N-benzyloxycarbonyl-L-phenylalanine + H2O -> benzyl hydrogencarbonate + L-phenylalanine; N-benzyloxycarbonyl-L-phenylalanine + H2O -> benzyloxycarbonate + L-phenylalanine (33.9% of the activity with N-acetyl-L-phenylalanine. no activity with N-benzyloxycarbonyl-D-phenylalanine); N-benzyloxycarbonyl-L-valine + H2O -> benzyl hydrogencarbonate + L-valine; N-chloroacetyl-L-phenylalanine + H2O -> chloroacetate + L-phenylalanine; N-tert-butyloxycarbonyl-L-phenylalanine + H2O -> tert-butyloxycarboxylate + L-phenylalanine
Metals and ions: Co2+ (0.01 mM, 1.1fold activation); Co2+ (0.01 mM, 1.1fold activation. 0.1 mM, 1.3fold activation); Zn2+ (0.01 mM or 0.1 mM, 1.3fold activation); Zn2+ (0.01 mM, 1.3fold activation)
Activators (+): mono-benzyl malonate (25 mM, activation to 109% of control)
Inhibitors (-): 1,10-phenanthroline (1 mM, 54% inhibition); 4-hydroxymercuribenzoate (1 mM, 67% inhibition); Ba2+ (0.01 mM, 17% inhibition); benzamidine (0.1 mM, 7% inhibition); Ca2+ (0.01 mM, 45% inhibition); Cs+ (0.01 mM, 47% inhibition); Cu2+ (0.01 mM, 95% inhibition); dithiothreitol (1 mM, 22% inhibition; 1 mM, 42% inhibition); EDTA (1 mM, 45% inhibition); Fe2+ (0.01 mM, 33% inhibition); Fe3+ (0.01 mM, 99% inhibition); iodoacetate (1 mM, 1.1fold activation); Isopropanol (10%); K+ (0.01 mM, 24% inhibition); La3+ (0.01 mM, 17% inhibition); Li+ (0.01 mM, 51% inhibition); Mg2+ (0.01 mM, 8% inhibition); Mn2+ (0.01 mM, 54% inhibition); mono-tert-butyl malonate (25 mM, 14% inhibition); N-(4-toluenesulfonyl)-DL-methionine (25 mM, 14% inhibition); N-(p-toluenesulfonyl)-DL-Met (25 mM, 14% inhibition); Na+ (0.01 mM, 19% inhibition); Ni2+ (0.01 mM, 27% inhibition); phenylmethylsulfonyl fluoride (1 mM, 22% inhibition); Sn4+ (0.01 mM, 99% inhibition); tosyl-L-lysine chloromethyl ketone (25 mM, 7% inhibition)
Subunits: homotetramer (4 * 43000, SDS-PAGE); homotetramer (4 * 43000, SDS-PAGE, sedimentation studies); homotetramer (4 * 43814, calculated from sequence); homotetramer (4 * 43815, calculated from sequence)
Molecular weight: 43000 Da (4 * 43000, SDS-PAGE); 43000 Da (4 * 43000, SDS-PAGE, sedimentation studies); 43814 Da (4 * 43814, calculated from sequence); 43815 Da (4 * 43815, calculated from sequence); 170000 Da (gel filtration)
pH optimum: 7 (assay at); 7.5 (with Mes buffer); 8 (assay at); 8 (with Tris-HCl or phosphate buffers)
pH range: 6.5-9.5 (at least 70% of the activity is present between pH 6.5 and 9.5)
Temperature optimum: 80 °C (assay at); 85 °C (at pH 8.0); 85 °C (1 h, Tris-HCl at pH 8.0)
Thermal stability: 70 °C (half-life: 25 h); 85 °C (half-life: 1.7 h)
Cloning: overexpressed in Escherichia coli; overexpressed in Escherichia coli, modification of N-terminal residues of the recombinant enzyme to enhance expression in Escherichia coli using the vector pUCcer11. The recombinant enzyme has an insertion of four amino acids (Glu-Pro-Leu-Phe) between the N-terminal methionine and the second residue lysine of the wild type

Hollingsworth, E.J.;Isupov, M.N.; Littlechild, J.A. Crystallization and preliminary X-ray diffraction analysis of L-aminoacylase from the hyperthermophilic archaeon Thermococcus litoralis (2002), Acta Crystallogr. Sect. D, 58, 507-510.
Organisms: Thermococcus litoralis
Substrates and products: N-acetyl-DL-Trp + H2O -> acetate + DL-Trp
Metals and ions: Zn2+ (contains one Zn2+ per monomer, zinc-containing enzyme)
Specific activity: 0.0092 µmol/min/mg (pH 8.0, temperature not specified in the publication, substrate: acetyl-DL-Trp)
Subunits: homotetramer (4 * 43000, SDS-PAGE)
Molecular weight: 43000 Da (4 * 43000, SDS-PAGE); 170000 Da (gel filtration)
pH optimum: 8 (assay at)
Crystal structure: the enzyme is crystallized from ammonium sulfate using the sitting-drop vapour-diffusion method. The crystals diffract to 2.8 A resolution and belong to the rhombohedral space group R32, with unit-cell parameters a = b = 102.4, c = 178.5 A, gamma = 120° in a hexagonal lattice setting. The asymmetric unit contains one enzyme monomer, containing a single zinc ion

Shi, H.; Hayes, M.T.; Kirana, C.; Miller, R.J.; Keating, J.P.; Stubbs, R.S. Overexpression of aminoacylase 1 is associated with colorectal cancer progression (2013), Hum. Pathol., 44, 1089-1097.
Organisms: Homo sapiens
Protein: ACY1 (Q03154)
Function: malfunction (overexpression of aminoacylase 1 is associated with colorectal cancer progression. Enzyme knockdown inhibits cell proliferation and causes cell cycle perturbation); strong ACY1 immunoreactivity is an adverse prognostic indicator compared with combined negative and weak ACY 1 expression; physiological function (the enzyme is responsible for amino acid deacylation during intracellular protein degradation, it is implicated in a number of human tumor types. Strong expression of the enzyme is significantly associated with more advanced TNM stage, lymph node metastasis, positive vascular invasion, and shorter cancer-specific survival)
Localisation: cytosol
Source tissue: colorectal cancer cell (enzyme overexpression); epithelial cell (neoplastic); HCT-116 cell; enzyme expression patterns in tumor cells, overview. No expression in stroma cells
Variants: enzyme expression silencing in HCT-116 cells using a small interfering RNA
Names used: Acy1; aminoacylase 1

Anila, A.H.; Ali, F.; Kushwaha, S.; Taye, N.; Chattopadhyay, S.; Das, A. A cysteine-specific fluorescent switch for monitoring oxidative stress and quantification of aminoacylase-1 in blood serum (2016), Anal. Chem., 88, 12161-12168 .
Organisms: Homo sapiens
Protein: ACY1 (Q03154)
Substrates and products: N-acetyl-L-cysteine + H2O -> acetate + L-cysteine
Inhibitors (-): 4-[(E)-2-[7-(diethylamino)-2-oxo-2H-1-benzopyran-3-yl]ethenyl]phenyl prop-2-enoate
Source tissue: blood serum
pH optimum: 7 (assay at)
Temperature optimum: 37 °C (assay at)
Application: diagnostics (the enzyme is an important biomarker with potential prognostic utility in patients with delayed graft function following renal transplantation. The possibility of using 4-[(E)-2-[7-(diethylamino)-2-oxo-2H-1-benzopyran-3-yl]ethenyl]phenyl prop-2-enoate for quantification of aminoacylase-1 in blood serum samples is explored. Nontoxic nature and cell membrane permeability are key features of this probe and are ideally suited for imaging intracellular Cys in normal and cancerous cell lines .CA can be used for selective detection of Cys in the presence of the competing biothiols, cations, and anions of biological relevance. This reagent is successfully utilized for monitoring the hydrolysis of an important commercial drug molecule N-acetyl-L-cysteine by an industrially and biologically important endogenous enzyme, aminoacylase-1); medicine (the enzyme is an important biomarker with potential prognostic utility in patients with delayed graft function following renal transplantation)
Names used: ACY-1; aminoacylase-1

Adenan, S.; Wong, C.; Zain, H.; Azziz, S.; Rahman, R. Characterization of thermostable aminoacylase from Geobacillus sp. strain SZN (2019), Asia Pac. J. Mol. Biol. Biotechnol., 27, 1-9 .
Organisms: Geobacillus sp., Geobacillus sp. SZN
Substrates and products: N-acetyl-L-methionine + H2O -> acetic acid + L-methionine [Geobacillus sp., Geobacillus sp. SZN]
Metals and ions: Cu2+ (1 mM, increases aminoacylase activity to 107%) [Geobacillus sp.]; Mg2+ (1 mM, increases aminoacylase activity to 153%) [Geobacillus sp.]; Mn2+ (1 mM, increases aminoacylase activity to 160%) [Geobacillus sp.]; Na+ (1 mM, increases aminoacylase activity to 136%) [Geobacillus sp.]
Inhibitors (-): treatment of the enzyme with EDTA at 5 and 10 mM does not inhibit the activity [Geobacillus sp.]; PMSF (10 mM, relative activity decreases to 91.6% of control) [Geobacillus sp.]; SDS (10 mM, relative activity decreases to 85.4% of control) [Geobacillus sp.]; Triton X-100 (5 mM and 10 mM, relative activity is decreases from 73% to 66.4%) [Geobacillus sp.]; Tween 20 (5 mM and 10 mM, relative activity is decreases from 90.7% to 85.8%) [Geobacillus sp.]; Zn2+ (1 mM or 10 mM) [Geobacillus sp.]
Specific activity: 66.4 µmol/min/mg (pH 7.5, 60°C) [Geobacillus sp.]
Subunits: x * 42000, SDS-PAGE [Geobacillus sp.]
Molecular weight: 42000 Da (SDS-PAGE) [Geobacillus sp.]
pH optimum: 8 [Geobacillus sp.]
pH range: 4-11 (pH 4.0: 59% of maximal activity, pH 11.0: 19% of maximal activity) [Geobacillus sp.]
Temperature optimum: 60 °C [Geobacillus sp.]
Temperature range: 30-90 °C (30°C: about 37.6% of maximal activity, 90°C: about 27% of maximal activity) [Geobacillus sp.]
Thermal stability: thermostable enzyme based on the alpha-helical structure integrity and functional stability in high temperatures [Geobacillus sp.]; 60 °C (20 h, 53% loss of activity. 32 h, 72% loss of activity) [Geobacillus sp.]; 70 °C (the alpha-helix, where notable metal binding and catalytic residues are located, is totally weakened at temperatures above 70°C and thus results in loss of activity. The loss of the alpha-helical structure can explain drastic deterioration of activity at temperatures beyond 70°C) [Geobacillus sp.]; 80 °C (thermal denaturation point) [Geobacillus sp.]
Stability: Zn2+, 1 mM or 10 mM, enhances thermostability [Geobacillus sp.]

Keller, J.W.; Hamilton, B.J. Enzymatic resolution of 2-trifluoromethylalanine (1986), Tetrahedron Lett., 27, 1249-1250 .
Organisms: Sus scrofa
Substrates and products: the ability of the enzyme to discriminate between methyls and fluorinated methyls is limited. For example, there is no enantioselectivity in the enzymatic hydrolysis of N-trifluoroacetyl 2-fluoromethylalanine; N-trifluoroacetyl 2-trifluoromethylalanine + H2O -> trifluoroacetate + 2-trifluoromethylalanine
Source tissue: kidney
Names used: HKA; hog kidney aminoacylase